Pathway: isopentenyl diphosphate biosynthesis via DXP pathway
Organism: Leptospira biflexa serovar Patoc (strain Patoc 1 / ATCC 23582 / Paris)

Class: Isoprenoid biosynthesis

Sub-pathway: isopentenyl diphosphate from 1-deoxy-D-xylulose 5-phosphate
Step 1 of 6: 1-deoxy-D-xylulose 5-phosphate reductoisomerase, gene dxr (LEPBI_I2611), UniProt B0SM60, EC 1.1.1.267
  1-deoxy-D-xylulose 5-phosphate + NADPH + H(+) => 2-C-methyl-D-erythritol 4-phosphate + NADP(+) [RHEA:13717]
  Cofactors: Mg(2+), Mn(2+)
  Evidence for the pathway: by sequence model
Step 3 of 6: 4-diphosphocytidyl-2-C-methyl-D-erythritol kinase, gene ispE (LEPBI_I0238), UniProt B0SKG9, EC 2.7.1.148
  4-CDP-2-C-methyl-D-erythritol + ATP = 4-CDP-2-C-methyl-D-erythritol 2-phosphate + ADP + H(+) [RHEA:18437]
  Evidence for the pathway: by sequence model
Step 4 of 6: 2-C-methyl-D-erythritol 2,4-cyclodiphosphate synthase, gene ispF (LEPBI_I0322), UniProt B0SJL7, EC 4.6.1.12
  4-CDP-2-C-methyl-D-erythritol 2-phosphate = 2-C-methyl-D-erythritol 2,4-cyclic diphosphate + CMP [RHEA:23864]
  Cofactors: a divalent metal cation
  Function: Involved in the biosynthesis of isopentenyl diphosphate (IPP) and dimethylallyl diphosphate (DMAPP), two major building blocks of isoprenoid compounds. Catalyzes the conversion of 4-diphosphocytidyl-2-C-methyl-D-erythritol 2-phosphate (CDP-ME2P) to 2-C-methyl-D-erythritol 2,4-cyclodiphosphate (ME-CPP) with a corresponding release of cytidine 5-monophosphate (CMP).
  Evidence for the pathway: by sequence model
